Revised biosynthetic pathway of fosfomycin
Rings, Radicals, and Regeneration: the Early Years of a Bioorganic Laboratory. Wilfred A. van der Donk. J Org Chem. ;71(26):9561-9571. PMC2519235, SF12

Automatic matches of the figure's words to Homo sapiens gene names (unchecked): DECR1, TH, NTAN1, EPHB6, DNLZ, SPTA1
